Pathway figure: The antibiotic valanimycin is a naturally occurring azoxy compound isolated from the fermentation broth of Streptomyces viridifaciens MG456-hF10
Paper: Identification, Characterization, and Bioconversion of a New Intermediate in Valanimycin Biosynthesis. Ram P. Garg, et al. J Am Chem Soc. ;131(28):9608-9609. PMC2726733, SF1
Text mining of the figure suggests these Homo sapiens genes: ATP8A2, BRCA2, FANCD2, PSEN1, DECR1, PTPN5

Caption: The antibiotic valanimycin is a naturally occurring azoxy compound isolated from the fermentation broth of Streptomyces viridifaciens MG456-hF10. Enzymatic and genetic investigations have led to the cloning of the valanimycin gene cluster, which was found to contain 14 genes (). The functions of seven of these genes have now been established., VlmF, which is a member of the major facilitator family of transport proteins, confers valanimycin resistance. VlmD, VlmH, and VlmR catalyze the conversion of L-valine into isobutylhydroxylamine, while VlmL catalyzes the formation of L-seryl-tRNA from L-serine. Recently, VlmA has been shown to catalyze the transfer of L-serine from L-seryl-tRNA to isobutylhydroxylamine to produce O-(L-seryl)-isobutylhydroxylamine. Finally, VlmI has been found to be a Streptomyces antibiotic regulatory protein (SARP) that is a positive regulator of valanimycin biosynthesis. These studies and the results from precursor incorporation experiments allow formulation of the biosynthetic pathway for valanimycin shown in . The remaining uncertainties in the valanimycin pathway involve the steps required to convert O-(L-seryl)-isobutylhydroxylamine into valanimycin. Sequence analysis of the valanimycin biosynthetic genes provides relatively few clues to the nature of the later stages of the pathway. Two exceptions are provided by the vlmJ and vlmK genes. The translation product of vlmJ exhibits similarity to diacylglycerol kinases, while the translation product of vlmK exhibits low similarity to the MmgE/PrpD superfamily of proteins. This superfamily includes 2-methylcitrate dehydratase, an enzyme required for propionate catabolism. In this communication, we provide evidence supporting the hypothesis that vlmJ and vlmK play a role in the final stages of valanimycin biosynthesis.
